Compound: 3-(4'-Methylthio)butylmalic acid
KEGG compound C17219
Also called: 3-(4'-Methylthio)butylmalate

Properties
Formula: C9H16O5S
Exact mass: 236.0718
Mol weight: 236.29

Reactions
2-(4'-Methylthio)butylmalic acid <=> 3-(4'-Methylthio)butylmalic acid (R08628, EC 4.2.1.170)
3-(4'-Methylthio)butylmalic acid + NAD+ <=> 2-Oxo-7-methylthioheptanoic acid + CO2 + NADH + H+ (R08629, EC 1.1.1.-)

Pathways
2-Oxocarboxylic acid metabolism (map01210)

Cross-references
PubChem: 96023627
ChEBI: 80967
J-GLOBAL: J2.806.001G
